Organism: Homo sapiens
Source: PhosphoSitePlus regulatory sites

Modified sites with a known effect (1):
- S145 phosphorylation: IERIRMDsIGSTVSS | function: protein degradation; molecular association, regulation | process: cell cycle regulation; transcription, induced; cell growth, altered | other binding: DNA (induced) | note: inhibits MAD1-mediated transcription repression | PMID 18451027; 19526459

Protein: MXD1 (MAX dimerization protein 1)
Protein type: DNA-binding; Transcription, coactivator/corepressor
UniProt: Q05195
